Organism: Homo sapiens

Receptors in cell-cell communication lists:
- PDGFRA (Platelet-derived growth factor receptor alpha): listed by Baccin 2019 (via LIANA), CellCall (via LIANA), CellChatDB (via LIANA), CellChatDB v2, CellPhoneDB (via LIANA), CellPhoneDB v5, CellTalkDB, Cellinker (via LIANA), ConnectomeDB2025, EMBRACE (via LIANA), ICELLNET (via LIANA), ICELLNET v2, LIANA consensus, LRdb, NicheNet v1, NicheNet v2, OmniPath ligrecextra, Pavlicev 2017, Qiao 2014, Ramilowski 2015, connectomeDB2020, iTALK; PDGF signalling; secreted signaling; Signaling by Platelet-derived growth factor; ligand-receptor; Cytokine: RTK; secreted ligand; literature supported; stimulation; growth factor; PMID 15207812, 15207811, 9739761, 2544881, 25241761, 11297552, 28267575, 7679113, 15767546, 21071413, 11803579, 23331499
- PDGFRB (Platelet-derived growth factor receptor beta): listed by Baccin 2019 (via LIANA), CellCall (via LIANA), CellChatDB (via LIANA), CellChatDB v2, CellTalkDB, Cellinker (via LIANA), EMBRACE (via LIANA), Kirouac 2010 (via LIANA), LIANA consensus, LRdb, NicheNet v1, NicheNet v2, OmniPath ligrecextra, Ramilowski 2015, iTALK; PDGF signalling; secreted signaling; putative; stimulation; growth factor; PMID 15207812, 25737405, 7679113
- FURIN (Furin): listed by NicheNet v2
- PIK3CB (Phosphatidylinositol 4,5-bisphosphate 3-kinase catalytic subunit beta isoform): listed by NicheNet v1; predicted

Ligand: PDGFA
Protein name: Platelet-derived growth factor subunit A